Reaction: H2O + beta-1,4-Hexa-(N-acetyl-D-glucosamine) <-> Acetate + beta-1,4-Penta-(N-acetyl-D-glucosaminyl)-D-glucosamine (SABIO-RK)

Colletotrichum lindemuthianum: chitin deacetylase (EC 3.5.1.41), CDA (Q6DWK3). Source: Subsite structure of the endo-type chitin deacetylase from a deuteromycete, Colletotrichum lindemuthianum: an investigation using steady-state kinetic analysis and MS (PMID 12775215).
  - beta-1,4-Hexa-(N-acetyl-D-glucosamine) + H2O => beta-1,4-Penta-(N-acetyl-D-glucosaminyl)-D-glucosamine + Acetate; rate law Michaelis-Menten; recombinant; pH 8.5, 30 °C; concentration(beta-1,4-Hexa-(N-acetyl-D-glucosamine)) 1e-05 to 0.0005 M, concentration(unknown compound) 0.00088 mg/ml, Km(beta-1,4-Hexa-(N-acetyl-D-glucosamine)) 4.8e-05 ± 3e-06 M, kcat 5.4 ± 0.8 s^-1, kcat/Km(beta-1,4-Hexa-(N-acetyl-D-glucosamine)) 1.13e+05 ± 2.1e+04 M^-1 s^-1